# Niemann-Pick C1-like protein 1
KEGG ortholog K14461
Symbol: NPC1L1

Pathways:
- Fat digestion and absorption (map04975)

Functional classification:
- KEGG Orthology (KO) > Brite Hierarchies > Protein families: signaling and cellular processes > Transporters
- Transporters > Solute carrier family (SLC) > SLC65: NPC-type cholesterol transporter

Genes in model organisms:
- Homo sapiens (human): NPC1L1
- Mus musculus (house mouse): Npc1l1
- Rattus norvegicus (rat): Npc1l1
- Danio rerio (zebrafish): npc1l1

Cross-references:
- TC: 2.A.6.6.6

References:
- Davies JP et al. Evidence for a Niemann-pick C (NPC) gene family: identification and characterization of NPC1L1. Genomics 65:137-45 (2000) doi:10.1006/geno.2000.6151
- Jia L et al. Niemann-pick C1-like 1 (NPC1L1) protein in intestinal and hepatic cholesterol transport. Annu Rev Physiol 73:239-59 (2011) doi:10.1146/annurev-physiol-012110-142233
